Type: synthetic organic, approved drug

Targets:
α1A-adrenoceptor [ADRA1A] (agonist, full agonist; pEC50 6.4-8.1; human; PMID 20978120, 28444738, 34355529)
α1A-adrenoceptor [ADRA1A] (agonist, full agonist; pKi 4.6-5.2; human; PMID 7651358, 10433504, 7815325, 20978120, 28444738, 34355529)
α1B-adrenoceptor [ADRA1B] (agonist, partial agonist; pEC50 6.6; human; PMID 34355529)
α1B-adrenoceptor [ADRA1B] (agonist, partial agonist; pKi 3.0-4.0; human; PMID 7651358, 34355529)
α1D-adrenoceptor [Adra1d] (agonist, full agonist; pKi 4.5; rat; PMID 7969082)
α1D-adrenoceptor [ADRA1D] (agonist, full agonist; pEC50 5.4; human; PMID 34355529)
α1D-adrenoceptor [ADRA1D] (agonist, full agonist; pKi 3.8-4.9; human; PMID 7651358, 34355529)

Ligand: methoxamine